LAS21 (SGD:S000003598)
GO-CAM causal activity model. Organism: Saccharomyces cerevisiae S288C.

Annotated activities:
- LAS21 has mannose-ethanolamine phosphotransferase activity [mutant phenotype: PMID 10329735]
- LAS21 acts in GPI anchor biosynthetic process [mutant phenotype: PMID 15452134]
- LAS21 has zinc ion binding [automatically integrated combinatorial: PMID 30358795]
Other statements:
- LAS21 (located in endoplasmic reticulum membrane) [direct assay: PMID 10329735]
- LAS21 (located in endoplasmic reticulum) [high throughput direct assay: PMID 26928762]
- LAS21 (located in plasma membrane) [direct assay: PMID 10329735]